Binding domain for HGF in heparin/heparan sulfate
KEGG glycan G13064

Pathways
* Proteoglycans in cancer (map05205)

Comment
* (IdoA(2S)alpha1-4GlcNS(6S)alpha1-4)2 (IdoA(2R1)alpha1-4GlcNS(6R2)alpha1-4)2
* R1 = -OH or -OSO3
* R2 = -OH or -OSO3
